Pathway figure: Hypoxic acclimation improves cardiac redox homeostasis and protects heart against ischemia-reperfusion injury through upregulation of O-GlcNAcylation
Paper: Hypoxic acclimation improves cardiac redox homeostasis and protects heart against ischemia-reperfusion injury through upregulation of O-GlcNAcylation. Wei Ou, et al. Redox Biol. 2021 Jul;43:101994. PMC8121980, F8
Candidate Homo sapiens genes, from OCR of the figure and alias matching: ATP8A2, G6PD, UBL4A, WDTC1, DECR1, AZU1, HDLBP, SLBP, STAM2, HEBP1, IL13, IL6

Caption: A schematic illustration of the working model of this study. The present study demonstrated that hypoxia acclimation-associated inflammatory cytokines upregulate the hexosamine biosynthetic pathway (HBP) and activate G6PDH by increasing the O-GlcNAcylation, which improves pentose phosphate pathway (PPP)-mediated redox homeostasis, and alleviates acute cardiac I/R injury.
